Organism: Homo sapiens (Human)

Member: Leukotriene A-4 hydrolase, gene LTA4H, UniProt P09960, EC 3.3.2.6, 3.4.11.4
  leukotriene A4 + H2O => leukotriene B4 [RHEA:22324] PMID:11675384, PMID:11917124, PMID:12207002, PMID:15078870, PMID:18804029, PMID:1897988, PMID:24591641, PMID:6490615, PMID:7667299, PMID:9395533
  (5S,6S)-epoxy-(18R)-hydroxy-(7E,9E,11Z,14Z,16E)-eicosapentaenoate + H2O => resolvin E1 [RHEA:50272] PMID:21206090
  (5S,6S)-epoxy-(18S)-hydroxy-(7E,9E,11Z,14Z,16E)-eicosapentaenoate + H2O => 18S-resolvin E1 [RHEA:51988] PMID:21206090
  Release of the N-terminal residue from a tripeptide. PMID:11675384, PMID:11917124, PMID:20813919, PMID:24591641, PMID:9395533
  leukotriene A5 + H2O => leukotriene B5 [RHEA:85599] PMID:2996528
  Cofactors: Zn(2+)
  Regulation: Inhibited by bestatin (PubMed:11175901). The epoxide hydrolase activity is restrained by suicide inactivation that involves binding of LTA4 to Tyr-379 (PubMed:7667299). 4-(4-benzylphenyl)thiazol-2-amine (ARM1) selectively inhibits the epoxide hydrolase activity (PubMed:24591641).
  Location: Cytoplasm
  Function: Bifunctional zinc metalloenzyme that comprises both epoxide hydrolase (EH) and aminopeptidase activities. Acts as an epoxide hydrolase to catalyze the conversion of LTA4 to the pro-inflammatory mediator leukotriene B4 (LTB4) (PubMed:11917124, PubMed:12207002, PubMed:15078870, PubMed:18804029, PubMed:1897988, PubMed:1975494, PubMed:2244921, PubMed:2996528). Can utilize LTA5 less effectively as a substrate than LTA4, and produce LTB5 (PubMed:2996528). Also has aminopeptidase activity, with high affinity for N-terminal arginines of various synthetic tripeptides (PubMed:18804029, PubMed:20813919). In addition to its pro-inflammatory EH activity, may also counteract inflammation by its aminopeptidase activity, which inactivates by cleavage another neutrophil attractant, the tripeptide Pro-Gly-Pro (PGP), a bioactive fragment of collagen generated by the action of matrix metalloproteinase-9 (MMP9) and prolylendopeptidase (PREPL) (PubMed:20813919, PubMed:24591641). Involved also in the biosynthesis of resolvin E1 and 18S-resolvin E1 from eicosapentaenoic acid, two lipid mediators that show potent anti-inflammatory and pro-resolving actions (PubMed:21206090).
  Evidence for the pathway: experimental (PMID:11917124)
Member: Cytosolic phospholipase A2, gene PLA2G4A, UniProt P47712, EC 3.1.1.4, 3.1.1.5
  a 1,2-diacyl-sn-glycero-3-phosphocholine + H2O => a 1-acyl-sn-glycero-3-phosphocholine + a fatty acid + H(+) [RHEA:15801] PMID:10358058, PMID:12672805, PMID:14709560, PMID:16617059, PMID:17472963, PMID:18451993, PMID:7794891, PMID:8619991, PMID:8702602
  a 1-O-alkyl-2-acyl-sn-glycero-3-phosphocholine + H2O => a 1-O-alkyl-sn-glycero-3-phosphocholine + a fatty acid + H(+) [RHEA:36231] PMID:10358058, PMID:7794891
  a 1-acyl-sn-glycero-3-phosphocholine + H2O => sn-glycerol 3-phosphocholine + a fatty acid + H(+) [RHEA:15177] PMID:12672805, PMID:16617059
  1-hexadecanoyl-2-(5Z,8Z,11Z,14Z-eicosatetraenoyl)-sn-glycero-3-phosphocholine + H2O => 1-hexadecanoyl-sn-glycero-3-phosphocholine + (5Z,8Z,11Z,14Z)-eicosatetraenoate + H(+) [RHEA:40427] PMID:10358058, PMID:12672805, PMID:14709560, PMID:16617059, PMID:17472963, PMID:7794891
  1,2-di-(5Z,8Z,11Z,14Z-eicosatetraenoyl)-sn-glycero-3-phosphocholine + H2O => 1-(5Z,8Z,11Z,14Z-eicosatetraenoyl)-sn-glycero-3-phosphocholine + (5Z,8Z,11Z,14Z)-eicosatetraenoate + H(+) [RHEA:41075] PMID:7794891
  1-octadecanoyl-2-(5Z,8Z,11Z,14Z-eicosatetraenoyl)-sn-glycero-3-phosphocholine + H2O => 1-octadecanoyl-sn-glycero-3-phosphocholine + (5Z,8Z,11Z,14Z)-eicosatetraenoate + H(+) [RHEA:40519] PMID:18451993, PMID:7794891, PMID:9425121
  1-hexadecanoyl-2-(9Z,12Z-octadecadienoyl)-sn-glycero-3-phosphocholine + H2O => (9Z,12Z)-octadecadienoate + 1-hexadecanoyl-sn-glycero-3-phosphocholine + H(+) [RHEA:40811] PMID:14709560
  1-octadecanoyl-2-(9Z,12Z,15Z-octadecatrienoyl)-sn-glycero-3-phosphocholine + H2O => (9Z,12Z,15Z)-octadecatrienoate + 1-octadecanoyl-sn-glycero-3-phosphocholine + H(+) [RHEA:41307] PMID:7794891
  1-(5Z,8Z,11Z,14Z-eicosatetraenoyl)-2-hexadecanoyl-sn-glycero-3-phosphocholine + H2O => 1-(5Z,8Z,11Z,14Z-eicosatetraenoyl)-sn-glycero-3-phosphocholine + hexadecanoate + H(+) [RHEA:41071] PMID:7794891
  1-O-hexadecyl-2-(5Z,8Z,11Z,14Z)-eicosatetraenoyl-sn-glycero-3-phosphocholine + H2O => 1-O-hexadecyl-sn-glycero-3-phosphocholine + (5Z,8Z,11Z,14Z)-eicosatetraenoate + H(+) [RHEA:41067] PMID:10358058, PMID:7794891
  1,2-di-(9Z-octadecenoyl)-sn-glycero-3-phospho-(1'-sn-glycerol) + H2O => 1-(9Z-octadecenoyl)-sn-glycero-3-phospho-(1'-sn-glycerol) + (9Z)-octadecenoate + H(+) [RHEA:41123] PMID:9425121
  1-octadecanoyl-2-(5Z,8Z,11Z,14Z-eicosatetraenoyl)-sn-glycero-3-phosphate + H2O => 1-octadecanoyl-sn-glycero-3-phosphate + (5Z,8Z,11Z,14Z)-eicosatetraenoate + H(+) [RHEA:40451] PMID:9425121
  1-hexadecanoyl-sn-glycero-3-phosphocholine + H2O => sn-glycerol 3-phosphocholine + hexadecanoate + H(+) [RHEA:40435] PMID:12672805, PMID:16617059
  2-(prostaglandin E2)-sn-glycero-3-phosphoethanolamine + H2O => sn-glycero-3-phosphoethanolamine + prostaglandin E2 + H(+) [RHEA:53704] PMID:27642067
  2-[(15S)-hydroxy-(5Z,8Z,11Z,13E)-eicosatetraenoyl]-sn-glycero-3-phosphocholine + H2O => (15S)-hydroxy-(5Z,8Z,11Z,13E)-eicosatetraenoate + sn-glycerol 3-phosphocholine + H(+) [RHEA:53700] PMID:27642067
  2-[(15R)-hydroxy-(5Z,8Z,11Z,13E)-eicosatetraenoyl]-sn-glycero-3-phosphocholine + H2O => (15R)-hydroxy-(5Z,8Z,11Z,13E)-eicosatetraenoate + sn-glycerol 3-phosphocholine + H(+) [RHEA:53696] PMID:27642067
  2-(prostaglandin E2)-sn-glycero-3-phosphocholine + H2O => prostaglandin E2 + sn-glycerol 3-phosphocholine + H(+) [RHEA:53692] PMID:27642067
  2-[(11R)-hydroxy-(5Z,8Z,12E,14Z)-eicosatetraenoyl]-sn-glycero-3-phosphocholine + H2O => (11R)-hydroxy-(5Z,8Z,12E,14Z)-eicosatetraenoate + sn-glycerol 3-phosphocholine + H(+) [RHEA:53688] PMID:27642067
  1-(5Z,8Z,11Z,14Z-eicosatetraenoyl)-2-O-hexadecyl-sn-glycero-3-phosphocholine + H2O => 2-O-hexadecyl-sn-glycero-3-phosphocholine + (5Z,8Z,11Z,14Z)-eicosatetraenoate + H(+) [RHEA:41271] PMID:7794891
  1-octadecanoyl-2-(5Z,8Z,11Z,14Z-eicosatetraenoyl)-sn-glycero-3-phosphocholine + glycerol => 1-(5Z,8Z,11Z,14Z-eicosatetraenoyl)-glycerol + 1-octadecanoyl-sn-glycero-3-phosphocholine [RHEA:41099] PMID:7794891
  1-octadecanoyl-2-(9Z,12Z,15Z-octadecatrienoyl)-sn-glycero-3-phosphocholine + glycerol => 1-(9Z,12Z,15Z-octadecatrienoyl)-glycerol + 1-octadecanoyl-sn-glycero-3-phosphocholine [RHEA:41087] PMID:7794891
  Regulation: Activated by cytosolic calcium, which is necessary for binding to membrane lipids (PubMed:12672805). Activated by phosphorylation in response to mitogenic stimuli (PubMed:8381049). Activated by ceramide-1-phosphate. Binding (via C2 domain) to ceramide-1-phosphate increases the affinity for membrane lipids (PubMed:17472963). Can be activated by phosphoinositides in the absence of calcium (PubMed:12672805). Inhibited by ANXA5 in a calcium- and substrate-dependent way (PubMed:9425121).
  Location: Cytoplasm. Golgi apparatus membrane. Nucleus envelope
  Evidence for the pathway: experimental (PMID:18451993)
Member: Phospholipase A2 group V, gene PLA2G5, UniProt P39877, EC 3.1.1.4
  a 1,2-diacyl-sn-glycero-3-phosphocholine + H2O => a 1-acyl-sn-glycero-3-phosphocholine + a fatty acid + H(+) [RHEA:15801] PMID:23533611, PMID:8300559
  1-hexadecanoyl-2-(9Z-octadecenoyl)-sn-glycero-3-phosphocholine + H2O => 1-hexadecanoyl-sn-glycero-3-phosphocholine + (9Z)-octadecenoate + H(+) [RHEA:38779] PMID:23533611, PMID:8300559
  1-hexadecanoyl-2-(5Z,8Z,11Z,14Z-eicosatetraenoyl)-sn-glycero-3-phosphocholine + H2O => 1-hexadecanoyl-sn-glycero-3-phosphocholine + (5Z,8Z,11Z,14Z)-eicosatetraenoate + H(+) [RHEA:40427] PMID:23533611, PMID:8300559
  1-hexadecanoyl-2-(9Z,12Z-octadecadienoyl)-sn-glycero-3-phosphoethanolamine + H2O => 1-hexadecanoyl-sn-glycero-3-phosphoethanolamine + (9Z,12Z)-octadecadienoate + H(+) [RHEA:40815] PMID:14998370
  1-hexadecanoyl-2-(5Z,8Z,11Z,14Z-eicosatetraenoyl)-sn-glycero-3-phosphoethanolamine + H2O => 1-hexadecanoyl-sn-glycero-3-phosphoethanolamine + (5Z,8Z,11Z,14Z)-eicosatetraenoate + H(+) [RHEA:40431] PMID:8300559
  1-octadecanoyl-2-(5Z,8Z,11Z,14Z-eicosatetraenoyl)-sn-glycero-3-phospho-(1D-myo-inositol) + H2O => 1-octadecanoyl-sn-glycero-3-phospho-(1D-myo-inositol) + (5Z,8Z,11Z,14Z)-eicosatetraenoate + H(+) [RHEA:41215] PMID:8300559
  1-hexadecanoyl-2-(9Z-octadecenoyl)-sn-glycero-3-phosphoglycerol + H2O => 1-hexadecanoyl-sn-glycero-3-phosphoglycerol + (9Z)-octadecenoate + H(+) [RHEA:44524]
  N-hexadecanoyl-1,2-di-(9Z-octadecenoyl)-sn-glycero-3-phosphoethanolamine + H2O => N-hexadecanoyl-1-(9Z-octadecenoyl)-sn-glycero-3-phosphoethanolamine + (9Z)-octadecenoate + H(+) [RHEA:45424] PMID:14998370
  1'-[1,2-di-(9Z-octadecenoyl)-sn-glycero-3-phospho]-3'-[1-(9Z-octadecenoyl)-sn-glycero-3-phospho]-glycerol + H2O => 1',3'-bis-[1-(9Z-octadecenoyl)-sn-glycero-3-phospho]-glycerol + (9Z)-octadecenoate + H(+) [RHEA:40467] PMID:23533611
  1',3'-bis[1,2-di-(9Z-octadecenoyl)-sn-glycero-3-phospho]-glycerol + H2O => 1'-[1,2-di-(9Z-octadecenoyl)-sn-glycero-3-phospho]-3'-[1-(9Z-octadecenoyl)-sn-glycero-3-phospho]-glycerol + (9Z)-octadecenoate + H(+) [RHEA:40463] PMID:23533611
  Cofactors: Ca(2+)
  Regulation: Activated by cardiolipin.
  Location: Secreted. Cell membrane. Cytoplasmic vesicle, phagosome. Recycling endosome. Golgi apparatus, cis-Golgi network. Golgi apparatus, trans-Golgi network
  Function: Secretory calcium-dependent phospholipase A2 that primarily targets extracellular phospholipids (PubMed:8300559). Hydrolyzes the ester bond of the fatty acyl group attached at sn-2 position of phospholipids (phospholipase A2 activity), preferentially releasing fatty acyl groups with a low degree of unsaturation such as oleoyl (C18:1) and linoleoyl (C18:2) groups (PubMed:14998370, PubMed:23533611, PubMed:8300559). Hydrolyzes low-density lipoprotein (LDL) phospholipids releasing unsaturated fatty acids that drive macrophage polarization toward an M2 phenotype (By similarity). May act in an autocrine and paracrine manner. Contributes to lipid remodeling of cellular membranes at different subcellular locations and generation of lipid mediators involved in pathogen clearance. Cleaves sn-2 fatty acyl chains of cardiolipin, a major component of the inner membrane of mitochondria and bacterial membranes (PubMed:23533611). Promotes phagocytosis of bacteria in macrophages through production of lysophosphatidylethanolamines (PubMed:25725101). Displays bactericidal activity against Gram-positive bacteria by directly hydrolyzing phospholipids of the bacterial membrane (PubMed:11694541). Promotes phagocytosis and killing of ingested fungi likely through controlling phagosome-lysosome fusion and phagosome maturation (By similarity). Plays a role in biosynthesis of cysteinyl leukotrienes (CysLTs) in myeloid cells (PubMed:12124392, PubMed:12796497). In eosinophils, triggers perinuclear arachidonate release and LTC4 synthesis in a PLA2G4A-independent way (PubMed:12796497). In neutrophils, amplifies CysLTs biosynthesis initiated by PLA2G4A (PubMed:12124392). Promotes immune complex clearance in macrophages via stimulating synthesis of CysLTs, which act through CYSLTR1 to trigger phagocytosis (By similarity). May regulate antigen processing in antigen-presenting cells (By similarity). In pulmonary macrophages regulates IL33 production required for activation of group 2 innate lymphoid cells (By similarity). May play a role in the biosynthesis of N-acyl ethanolamines that regulate energy metabolism. Hydrolyzes N-acyl phosphatidylethanolamines to N-acyl lysophosphatidylethanolamines, which are further cleaved by a lysophospholipase D to release N-acyl ethanolamines (PubMed:14998370).
  Evidence for the pathway: experimental (PMID:12124392)

Pathway: leukotriene B4 biosynthesis (lipid metabolism) in Homo sapiens (Human).
